ACTR1B (Homo sapiens): relations recorded in Comparative Toxicogenomics Database

ACTR1B is affected by 4,4'-sulfonyldiphenol [PMID 31601247]; Arsenic Trioxide [PMID 27829220]; Selenium [PMID 19244175]; Vitamin E [PMID 19244175]; acrylamide [PMID 32763439]; atrazine [PMID 22378314]; bis(2-ethylhexyl) phthalate [PMID 31163220]; bisphenol A [PMID 33376534]; copper(II) sulfate [PMID 19549813]; fulvestrant [PMID 31601247]; ivermectin [PMID 32959892]; quercetin [PMID 21632981]; tamoxifen [PMID 15604281]; temozolomide [PMID 31758290]; valproic acid [PMID 29154799].